EPHX1 (Homo sapiens): relations recorded in HumanCyc
These relations were computed from reaction records, so a cited paper may support only one of the underlying steps.

EPHX1 controls consumption of 15(16)-EpODE; 9(10)-EpODE; A-12(13)-EpODE; cis-stilbene oxide.
EPHX1 controls production of (R,R)-hydrobenzoin; 12,13-DiHODE; 15,16-DiHODE; 9,10-DiHODE.